Tetradecanoylphorbol Acetate (part 4 of 18)
Oryctolagus cuniculus, Comparative Toxicogenomics Database, MeSH D013755

- [Tetradecanoylphorbol Acetate co-treated with Ionomycin] results in decreased expression of CGA mRNA (PMID 25613284)
- [Tetradecanoylphorbol Acetate co-treated with Ionomycin] results in increased expression of CGAS mRNA (PMID 25613284)
- [Tetradecanoylphorbol Acetate co-treated with Ionomycin] results in increased expression of CH25H mRNA (PMID 25613284)
- [Tetradecanoylphorbol Acetate co-treated with Ionomycin] results in increased expression of CHAC1 mRNA (PMID 25613284)
- [Tetradecanoylphorbol Acetate co-treated with Ionomycin] results in increased expression of CHCHD7 mRNA (PMID 25613284)
- [Tetradecanoylphorbol Acetate co-treated with Ionomycin] results in increased expression of CHD4 mRNA (PMID 25613284)
- [Tetradecanoylphorbol Acetate co-treated with Ionomycin] results in increased expression of CHEK1 mRNA (PMID 25613284)
- [Tetradecanoylphorbol Acetate co-treated with Ionomycin] results in decreased expression of CHGB mRNA (PMID 25613284)
- [Tetradecanoylphorbol Acetate co-treated with Ionomycin] results in decreased expression of CHI3L1 mRNA (PMID 25613284)
- [Tetradecanoylphorbol Acetate co-treated with Ionomycin] results in decreased expression of CHIT1 mRNA (PMID 25613284)
- [Tetradecanoylphorbol Acetate co-treated with Ionomycin] results in decreased expression of CHMP2A mRNA (PMID 25613284)
- [Tetradecanoylphorbol Acetate co-treated with Ionomycin] results in decreased expression of CHMP2B mRNA (PMID 25613284)
- [Tetradecanoylphorbol Acetate co-treated with Ionomycin] results in decreased expression of CHMP4B mRNA (PMID 25613284)
- [Tetradecanoylphorbol Acetate co-treated with Ionomycin] affects the expression of CHMP7 mRNA (PMID 25613284)
- [Tetradecanoylphorbol Acetate co-treated with Ionomycin] results in decreased expression of CHN2 mRNA (PMID 25613284)
- [Tetradecanoylphorbol Acetate co-treated with Ionomycin] results in increased expression of CHORDC1 mRNA (PMID 25613284)
- [Tetradecanoylphorbol Acetate co-treated with Ionomycin] results in decreased expression of CHPT1 mRNA (PMID 25613284)
- [Tetradecanoylphorbol Acetate co-treated with Ionomycin] results in decreased expression of CHRNA4 mRNA (PMID 25613284)
- [Tetradecanoylphorbol Acetate co-treated with Ionomycin] results in increased expression of CHRNA9 mRNA (PMID 25613284)
- [Tetradecanoylphorbol Acetate co-treated with Ionomycin] results in decreased expression of CHRNE mRNA (PMID 25613284)
- [Tetradecanoylphorbol Acetate co-treated with Ionomycin] results in decreased expression of CHST1 mRNA (PMID 25613284)
- [Tetradecanoylphorbol Acetate co-treated with Ionomycin] results in increased expression of CHST11 mRNA (PMID 25613284)
- [Tetradecanoylphorbol Acetate co-treated with Ionomycin] results in decreased expression of CHST15 mRNA (PMID 25613284)
- [Tetradecanoylphorbol Acetate co-treated with Ionomycin] results in decreased expression of CHST7 mRNA (PMID 25613284)
- [Tetradecanoylphorbol Acetate co-treated with Ionomycin] results in increased expression of CHUK mRNA (PMID 25613284)
- [Tetradecanoylphorbol Acetate co-treated with Ionomycin] results in decreased expression of CIAO1 mRNA (PMID 25613284)
- [Tetradecanoylphorbol Acetate co-treated with Ionomycin] results in increased expression of CIAPIN1 mRNA (PMID 25613284)
- [Tetradecanoylphorbol Acetate co-treated with Ionomycin] affects the expression of CIART mRNA (PMID 25613284)
- [Tetradecanoylphorbol Acetate co-treated with Ionomycin] affects the expression of CIBAR1 mRNA (PMID 25613284)
- [Tetradecanoylphorbol Acetate co-treated with Ionomycin] results in increased expression of CIC mRNA (PMID 25613284)
- [Tetradecanoylphorbol Acetate co-treated with Ionomycin] results in decreased expression of CIITA mRNA (PMID 25613284)
- [Tetradecanoylphorbol Acetate co-treated with Ionomycin] results in increased expression of CISD1 mRNA (PMID 25613284)
- [Tetradecanoylphorbol Acetate co-treated with Ionomycin] results in decreased expression of CITED4 mRNA (PMID 25613284)
- [Tetradecanoylphorbol Acetate co-treated with Ionomycin] results in decreased expression of CIZ1 mRNA (PMID 25613284)
- [Tetradecanoylphorbol Acetate co-treated with Ionomycin] results in increased expression of CKAP5 mRNA (PMID 25613284)
- [Tetradecanoylphorbol Acetate co-treated with Ionomycin] results in decreased expression of CKM mRNA (PMID 25613284)
- [Tetradecanoylphorbol Acetate co-treated with Ionomycin] results in increased expression of CKS1B mRNA (PMID 25613284)
- [Tetradecanoylphorbol Acetate co-treated with Ionomycin] results in decreased expression of CLDN1 mRNA (PMID 25613284)
- [Tetradecanoylphorbol Acetate co-treated with Ionomycin] results in decreased expression of CLDN12 mRNA (PMID 25613284)
- [Tetradecanoylphorbol Acetate co-treated with Ionomycin] results in increased expression of CLDN19 mRNA (PMID 25613284)
- [Tetradecanoylphorbol Acetate co-treated with Ionomycin] results in increased expression of CLDN23 mRNA (PMID 25613284)
- [Tetradecanoylphorbol Acetate co-treated with Ionomycin] results in decreased expression of CLDN3 mRNA (PMID 25613284)
- [Tetradecanoylphorbol Acetate co-treated with Ionomycin] results in decreased expression of CLDN9 mRNA (PMID 25613284)
- [Tetradecanoylphorbol Acetate co-treated with Ionomycin] results in increased expression of CLDND1 mRNA (PMID 25613284)
- [Tetradecanoylphorbol Acetate co-treated with Ionomycin] results in decreased expression of CLEC1B mRNA (PMID 25613284)
- [Tetradecanoylphorbol Acetate co-treated with Ionomycin] results in decreased expression of CLEC4A mRNA (PMID 25613284)
- [Tetradecanoylphorbol Acetate co-treated with Ionomycin] results in decreased expression of CLEC4D mRNA (PMID 25613284)
- [Tetradecanoylphorbol Acetate co-treated with Ionomycin] results in decreased expression of CLEC4E mRNA (PMID 25613284)
- [Tetradecanoylphorbol Acetate co-treated with Ionomycin] results in decreased expression of CLEC5A mRNA (PMID 25613284)
- [Tetradecanoylphorbol Acetate co-treated with Ionomycin] results in decreased expression of CLEC7A mRNA (PMID 25613284)
- [Tetradecanoylphorbol Acetate co-treated with Ionomycin] results in decreased expression of CLIC1 mRNA (PMID 25613284)
- [Tetradecanoylphorbol Acetate co-treated with Ionomycin] results in decreased expression of CLIC2 mRNA (PMID 25613284)
- [Tetradecanoylphorbol Acetate co-treated with Ionomycin] results in increased expression of CLIC4 mRNA (PMID 25613284)
- [Tetradecanoylphorbol Acetate co-treated with Ionomycin] results in decreased expression of CLINT1 mRNA (PMID 25613284)
- [Tetradecanoylphorbol Acetate co-treated with Ionomycin] results in decreased expression of CLK1 mRNA (PMID 25613284)
- [Tetradecanoylphorbol Acetate co-treated with Ionomycin] results in decreased expression of CLK2 mRNA (PMID 25613284)
- [Tetradecanoylphorbol Acetate co-treated with Ionomycin] results in decreased expression of CLK4 mRNA (PMID 25613284)
- [Tetradecanoylphorbol Acetate co-treated with Ionomycin] results in increased expression of CLMN mRNA (PMID 25613284)
- [Tetradecanoylphorbol Acetate co-treated with Ionomycin] results in decreased expression of CLN3 mRNA (PMID 25613284)
- [Tetradecanoylphorbol Acetate co-treated with Ionomycin] results in decreased expression of CLN5 mRNA (PMID 25613284)
- [Tetradecanoylphorbol Acetate co-treated with Ionomycin] results in increased expression of CLNS1A mRNA (PMID 25613284)
- [Tetradecanoylphorbol Acetate co-treated with Ionomycin] results in increased expression of CLP1 mRNA (PMID 25613284)
- [Tetradecanoylphorbol Acetate co-treated with Ionomycin] results in decreased expression of CLPS mRNA (PMID 25613284)
- [Tetradecanoylphorbol Acetate co-treated with Ionomycin] results in decreased expression of CLPTM1 mRNA (PMID 25613284)
- [Tetradecanoylphorbol Acetate co-treated with Ionomycin] results in increased expression of CLPX mRNA (PMID 25613284)
- [Tetradecanoylphorbol Acetate co-treated with Ionomycin] results in decreased expression of CLUAP1 mRNA (PMID 25613284)
- [Tetradecanoylphorbol Acetate co-treated with Ionomycin] results in increased expression of CLUH mRNA (PMID 25613284)
- [Tetradecanoylphorbol Acetate co-treated with Ionomycin] results in decreased expression of CMAS mRNA (PMID 25613284)
- [Tetradecanoylphorbol Acetate co-treated with Ionomycin] results in increased expression of CMC1 mRNA (PMID 25613284)
- [Tetradecanoylphorbol Acetate co-treated with Ionomycin] results in increased expression of CMC2 mRNA (PMID 25613284)
- [Tetradecanoylphorbol Acetate co-treated with Ionomycin] affects the expression of CMPK1 mRNA (PMID 25613284)
- [Tetradecanoylphorbol Acetate co-treated with Ionomycin] results in decreased expression of CMPK2 mRNA (PMID 25613284)
- [Tetradecanoylphorbol Acetate co-treated with Ionomycin] results in increased expression of CMSS1 mRNA (PMID 25613284)
- [Tetradecanoylphorbol Acetate co-treated with Ionomycin] results in decreased expression of CMTM3 mRNA (PMID 25613284)
- [Tetradecanoylphorbol Acetate co-treated with Ionomycin] results in decreased expression of CMTM6 mRNA (PMID 25613284)
- [Tetradecanoylphorbol Acetate co-treated with Ionomycin] results in decreased expression of CMTM8 mRNA (PMID 25613284)
- [Tetradecanoylphorbol Acetate co-treated with Ionomycin] results in increased expression of CNIH1 mRNA (PMID 25613284)
- [Tetradecanoylphorbol Acetate co-treated with Ionomycin] results in increased expression of CNIH4 mRNA (PMID 25613284)
- [Tetradecanoylphorbol Acetate co-treated with Ionomycin] results in decreased expression of CNMD mRNA (PMID 25613284)
- [Tetradecanoylphorbol Acetate co-treated with Ionomycin] results in increased expression of CNOT9 mRNA (PMID 25613284)
- [Tetradecanoylphorbol Acetate co-treated with Ionomycin] results in decreased expression of CNPPD1 mRNA (PMID 25613284)
- [Tetradecanoylphorbol Acetate co-treated with Ionomycin] results in decreased expression of CNPY3 mRNA (PMID 25613284)
- [Tetradecanoylphorbol Acetate co-treated with Ionomycin] results in decreased expression of CNR2 mRNA (PMID 25613284)
- [Tetradecanoylphorbol Acetate co-treated with Ionomycin] results in decreased expression of CNTRL mRNA (PMID 25613284)
- [Tetradecanoylphorbol Acetate co-treated with Ionomycin] results in increased expression of CNTROB mRNA (PMID 25613284)
- [Tetradecanoylphorbol Acetate co-treated with Ionomycin] results in decreased expression of COASY mRNA (PMID 25613284)
- [Tetradecanoylphorbol Acetate co-treated with Ionomycin] results in increased expression of COBLL1 mRNA (PMID 25613284)
- [Tetradecanoylphorbol Acetate co-treated with Ionomycin] results in decreased expression of COG4 mRNA (PMID 25613284)
- [Tetradecanoylphorbol Acetate co-treated with Ionomycin] results in decreased expression of COG5 mRNA (PMID 25613284)
- [Tetradecanoylphorbol Acetate co-treated with Ionomycin] results in decreased expression of COG6 mRNA (PMID 25613284)
- [Tetradecanoylphorbol Acetate co-treated with Ionomycin] results in decreased expression of COG8 mRNA (PMID 25613284)
- [Tetradecanoylphorbol Acetate co-treated with Ionomycin] results in decreased expression of COL15A1 mRNA (PMID 25613284)
- [Tetradecanoylphorbol Acetate co-treated with Ionomycin] results in decreased expression of COL1A1 mRNA (PMID 25613284)
- [Tetradecanoylphorbol Acetate co-treated with Ionomycin] results in increased expression of COL1A2 mRNA (PMID 25613284)
- [Tetradecanoylphorbol Acetate co-treated with Ionomycin] results in decreased expression of COL23A1 mRNA (PMID 25613284)
- [Tetradecanoylphorbol Acetate co-treated with Ionomycin] results in increased expression of COL27A1 mRNA (PMID 25613284)
- [Tetradecanoylphorbol Acetate co-treated with Ionomycin] results in decreased expression of COL5A1 mRNA (PMID 25613284)
- [Tetradecanoylphorbol Acetate co-treated with Ionomycin] results in increased expression of COL6A1 mRNA (PMID 25613284)
- [Tetradecanoylphorbol Acetate co-treated with Ionomycin] results in decreased expression of COLEC12 mRNA (PMID 25613284)
- [Tetradecanoylphorbol Acetate co-treated with Ionomycin] results in decreased expression of COMMD1 mRNA (PMID 25613284)
- [Tetradecanoylphorbol Acetate co-treated with Ionomycin] affects the expression of COMMD10 mRNA (PMID 25613284)
- [Tetradecanoylphorbol Acetate co-treated with Ionomycin] results in increased expression of COMMD2 mRNA (PMID 25613284)
- [Tetradecanoylphorbol Acetate co-treated with Ionomycin] results in decreased expression of COMMD3 mRNA (PMID 25613284)
- [Tetradecanoylphorbol Acetate co-treated with Ionomycin] results in increased expression of COMMD6 mRNA (PMID 25613284)
- [Tetradecanoylphorbol Acetate co-treated with Ionomycin] results in decreased expression of COMMD7 mRNA (PMID 25613284)
- [Tetradecanoylphorbol Acetate co-treated with Ionomycin] results in decreased expression of COMMD9 mRNA (PMID 25613284)
- [Tetradecanoylphorbol Acetate co-treated with Ionomycin] results in increased expression of COMTD1 mRNA (PMID 25613284)
- [Tetradecanoylphorbol Acetate co-treated with Ionomycin] results in decreased expression of COP1 mRNA (PMID 25613284)
- [Tetradecanoylphorbol Acetate co-treated with Ionomycin] results in increased expression of COPRS mRNA (PMID 25613284)
- [Tetradecanoylphorbol Acetate co-treated with Ionomycin] results in increased expression of COPS4 mRNA (PMID 25613284)
- [Tetradecanoylphorbol Acetate co-treated with Ionomycin] results in increased expression of COPS5 mRNA (PMID 25613284)
- [Tetradecanoylphorbol Acetate co-treated with Ionomycin] results in increased expression of COPS7B mRNA (PMID 25613284)
- [Tetradecanoylphorbol Acetate co-treated with Ionomycin] results in increased expression of COQ10A mRNA (PMID 25613284)
- [Tetradecanoylphorbol Acetate co-treated with Ionomycin] results in decreased expression of COQ2 mRNA (PMID 25613284)
- [Tetradecanoylphorbol Acetate co-treated with Ionomycin] results in increased expression of COQ3 mRNA (PMID 25613284)
- [Tetradecanoylphorbol Acetate co-treated with Ionomycin] results in increased expression of COQ4 mRNA (PMID 25613284)
- [Tetradecanoylphorbol Acetate co-treated with Ionomycin] results in increased expression of COQ7 mRNA (PMID 25613284)
- [Tetradecanoylphorbol Acetate co-treated with Ionomycin] results in increased expression of COQ9 mRNA (PMID 25613284)
- [Tetradecanoylphorbol Acetate co-treated with Ionomycin] results in decreased expression of CORO1A mRNA (PMID 25613284)
- [Tetradecanoylphorbol Acetate co-treated with Ionomycin] results in increased expression of CORO1C mRNA (PMID 25613284)
- [Tetradecanoylphorbol Acetate co-treated with Ionomycin] results in decreased expression of CORO6 mRNA (PMID 25613284)
- [Tetradecanoylphorbol Acetate co-treated with Ionomycin] results in decreased expression of COTL1 mRNA (PMID 25613284)
- [Tetradecanoylphorbol Acetate co-treated with Ionomycin] results in increased expression of COX6B mRNA (PMID 25613284)
- [Tetradecanoylphorbol Acetate co-treated with Ionomycin] results in increased expression of COXFA4 mRNA (PMID 25613284)
- [Tetradecanoylphorbol Acetate co-treated with Ionomycin] results in decreased expression of CP mRNA (PMID 25613284)
- [Tetradecanoylphorbol Acetate co-treated with Ionomycin] results in decreased expression of CPD mRNA (PMID 25613284)
- [Tetradecanoylphorbol Acetate co-treated with Ionomycin] results in increased expression of CPE mRNA (PMID 25613284)
- [Tetradecanoylphorbol Acetate co-treated with Ionomycin] results in decreased expression of CPEB4 mRNA (PMID 25613284)
- [Tetradecanoylphorbol Acetate co-treated with Ionomycin] results in increased expression of CPLX2 mRNA (PMID 25613284)
- [Tetradecanoylphorbol Acetate co-treated with Ionomycin] results in decreased expression of CPNE3 mRNA (PMID 25613284)
- [Tetradecanoylphorbol Acetate co-treated with Ionomycin] results in increased expression of CPNE8 mRNA (PMID 25613284)
- [Tetradecanoylphorbol Acetate co-treated with Ionomycin] results in decreased expression of CPPED1 mRNA (PMID 25613284)
- [Tetradecanoylphorbol Acetate co-treated with Ionomycin] results in decreased expression of CPQ mRNA (PMID 25613284)
- [Tetradecanoylphorbol Acetate co-treated with Ionomycin] results in decreased expression of CPSF2 mRNA (PMID 25613284)
- [Tetradecanoylphorbol Acetate co-treated with Ionomycin] results in increased expression of CPSF6 mRNA (PMID 25613284)
- [Tetradecanoylphorbol Acetate co-treated with Ionomycin] results in decreased expression of CPVL mRNA (PMID 25613284)
- [Tetradecanoylphorbol Acetate co-treated with Ionomycin] results in decreased expression of CRAMP1 mRNA (PMID 25613284)
- [Tetradecanoylphorbol Acetate co-treated with Ionomycin] results in decreased expression of CREB1 mRNA (PMID 25613284)
- [Tetradecanoylphorbol Acetate co-treated with Ionomycin] results in decreased expression of CREB3 mRNA (PMID 25613284)
- [Tetradecanoylphorbol Acetate co-treated with Ionomycin] results in decreased expression of CREB5 mRNA (PMID 25613284)
- [Tetradecanoylphorbol Acetate co-treated with Ionomycin] results in decreased expression of CREBBP mRNA (PMID 25613284)
- [Tetradecanoylphorbol Acetate co-treated with Ionomycin] results in decreased expression of CREBL2 mRNA (PMID 25613284)
- [Tetradecanoylphorbol Acetate co-treated with Ionomycin] results in decreased expression of CREBRF mRNA (PMID 25613284)
- [Tetradecanoylphorbol Acetate co-treated with Ionomycin] results in decreased expression of CREBZF mRNA (PMID 25613284)
- [Tetradecanoylphorbol Acetate co-treated with Ionomycin] results in decreased expression of CREG1 mRNA (PMID 25613284)
- [Tetradecanoylphorbol Acetate co-treated with Ionomycin] results in decreased expression of CRIM1 mRNA (PMID 25613284)
- [Tetradecanoylphorbol Acetate co-treated with Ionomycin] results in increased expression of CRIP3 mRNA (PMID 25613284)
- [Tetradecanoylphorbol Acetate co-treated with Ionomycin] results in decreased expression of CRLF3 mRNA (PMID 25613284)
- [Tetradecanoylphorbol Acetate co-treated with Ionomycin] results in increased expression of CRLS1 mRNA (PMID 25613284)
- [Tetradecanoylphorbol Acetate co-treated with Ionomycin] results in decreased expression of CROT mRNA (PMID 25613284)
- [Tetradecanoylphorbol Acetate co-treated with Ionomycin] results in increased expression of CRTAM mRNA (PMID 25613284)
- [Tetradecanoylphorbol Acetate co-treated with Ionomycin] results in decreased expression of CRTAP mRNA (PMID 25613284)
- [Tetradecanoylphorbol Acetate co-treated with Ionomycin] results in increased expression of CRY1 mRNA (PMID 25613284)
- [Tetradecanoylphorbol Acetate co-treated with Ionomycin] affects the expression of CRYAA mRNA (PMID 25613284)
- [Tetradecanoylphorbol Acetate co-treated with Ionomycin] results in increased expression of CRYAB mRNA (PMID 25613284)
- [Tetradecanoylphorbol Acetate co-treated with Ionomycin] results in decreased expression of CRYBA1 mRNA (PMID 25613284)
- [Tetradecanoylphorbol Acetate co-treated with Ionomycin] results in decreased expression of CRYBA4 mRNA (PMID 25613284)
- [Tetradecanoylphorbol Acetate co-treated with Ionomycin] results in decreased expression of CRYBG1 mRNA (PMID 25613284)
- [Tetradecanoylphorbol Acetate co-treated with Ionomycin] results in increased expression of CRYBG3 mRNA (PMID 25613284)
- [Tetradecanoylphorbol Acetate co-treated with Ionomycin] results in increased expression of CRYZ mRNA (PMID 25613284)
- [Tetradecanoylphorbol Acetate co-treated with Ionomycin] results in increased expression of CRYZL1 mRNA (PMID 25613284)
- [Tetradecanoylphorbol Acetate co-treated with Ionomycin] results in increased expression of CSE1L mRNA (PMID 25613284)
- [Tetradecanoylphorbol Acetate co-treated with Ionomycin] results in increased expression of CSF1 mRNA (PMID 25613284)
- [Tetradecanoylphorbol Acetate co-treated with Ionomycin] results in decreased expression of CSF1R mRNA (PMID 25613284)
- [Tetradecanoylphorbol Acetate co-treated with Ionomycin] results in increased expression of CSF2 mRNA (PMID 25613284)
- [Tetradecanoylphorbol Acetate co-treated with Ionomycin] results in decreased expression of CSF2RB mRNA (PMID 25613284)
- [Tetradecanoylphorbol Acetate co-treated with Ionomycin] results in decreased expression of CSF3 mRNA (PMID 25613284)
- [Tetradecanoylphorbol Acetate co-treated with Ionomycin] results in decreased expression of CSGALNACT2 mRNA (PMID 25613284)
- [Tetradecanoylphorbol Acetate co-treated with Ionomycin] results in decreased expression of CSK mRNA (PMID 25613284)
- [Tetradecanoylphorbol Acetate co-treated with Ionomycin] results in increased expression of CSNK1D mRNA (PMID 25613284)
- [Tetradecanoylphorbol Acetate co-treated with Ionomycin] results in increased expression of CSNK1E mRNA (PMID 25613284)
- [Tetradecanoylphorbol Acetate co-treated with Ionomycin] results in increased expression of CSNK2A2 mRNA (PMID 25613284)
- [Tetradecanoylphorbol Acetate co-treated with Ionomycin] results in decreased expression of CSRP1 mRNA (PMID 25613284)
- [Tetradecanoylphorbol Acetate co-treated with Ionomycin] results in decreased expression of CST3 mRNA (PMID 25613284)
- [Tetradecanoylphorbol Acetate co-treated with Ionomycin] results in increased expression of CSTB mRNA (PMID 25613284)
- [Tetradecanoylphorbol Acetate co-treated with Ionomycin] results in increased expression of CSTF2 mRNA (PMID 25613284)
- [Tetradecanoylphorbol Acetate co-treated with Ionomycin] results in increased expression of CTBP2 mRNA (PMID 25613284)
- [Tetradecanoylphorbol Acetate co-treated with Ionomycin] results in decreased expression of CTBS mRNA (PMID 25613284)
- [Tetradecanoylphorbol Acetate co-treated with Ionomycin] results in decreased expression of CTCF mRNA (PMID 25613284)
- [Tetradecanoylphorbol Acetate co-treated with Ionomycin] results in decreased expression of CTDSP1 mRNA (PMID 25613284)
- [Tetradecanoylphorbol Acetate co-treated with Ionomycin] results in decreased expression of CTDSP2 mRNA (PMID 25613284)
- [Tetradecanoylphorbol Acetate co-treated with Ionomycin] results in increased expression of CTH mRNA (PMID 25613284)
- [Tetradecanoylphorbol Acetate co-treated with Ionomycin] results in increased expression of CTHRC1 mRNA (PMID 25613284)
- [Tetradecanoylphorbol Acetate co-treated with Ionomycin] results in increased expression of CTLA4 mRNA (PMID 25613284)
- [Tetradecanoylphorbol Acetate co-treated with Ionomycin] results in decreased expression of CTNNA1 mRNA (PMID 25613284)
- [Tetradecanoylphorbol Acetate co-treated with Ionomycin] results in increased expression of CTNNAL1 mRNA (PMID 25613284)
- [Tetradecanoylphorbol Acetate co-treated with Ionomycin] results in decreased expression of CTNNBIP1 mRNA (PMID 25613284)
- [Tetradecanoylphorbol Acetate co-treated with Ionomycin] results in decreased expression of CTNND1 mRNA (PMID 25613284)
- [Tetradecanoylphorbol Acetate co-treated with Ionomycin] results in decreased expression of CTNS mRNA (PMID 25613284)
- [Tetradecanoylphorbol Acetate co-treated with Ionomycin] results in increased expression of CTPS1 mRNA (PMID 25613284)
- [Tetradecanoylphorbol Acetate co-treated with Ionomycin] affects the expression of CTSB mRNA (PMID 25613284)
- [Tetradecanoylphorbol Acetate co-treated with Ionomycin] results in increased expression of CTSC mRNA (PMID 25613284)
- [Tetradecanoylphorbol Acetate co-treated with Ionomycin] results in decreased expression of CTSD mRNA (PMID 25613284)
- [Tetradecanoylphorbol Acetate co-treated with Ionomycin] results in decreased expression of CTSE mRNA (PMID 25613284)
- [Tetradecanoylphorbol Acetate co-treated with Ionomycin] results in decreased expression of CTSH mRNA (PMID 25613284)
- [Tetradecanoylphorbol Acetate co-treated with Ionomycin] results in decreased expression of CTSK mRNA (PMID 25613284)
- [Tetradecanoylphorbol Acetate co-treated with Ionomycin] results in decreased expression of CTSS mRNA (PMID 25613284)
- [Tetradecanoylphorbol Acetate co-treated with Ionomycin] results in decreased expression of CTSZ mRNA (PMID 25613284)
- [Tetradecanoylphorbol Acetate co-treated with Ionomycin] results in increased expression of CTTN mRNA (PMID 25613284)
- [Tetradecanoylphorbol Acetate co-treated with Ionomycin] results in decreased expression of CUEDC2 mRNA (PMID 25613284)
- [Tetradecanoylphorbol Acetate co-treated with Ionomycin] results in increased expression of CUL1 mRNA (PMID 25613284)
- [Tetradecanoylphorbol Acetate co-treated with Ionomycin] results in increased expression of CUL2 mRNA (PMID 25613284)
- [Tetradecanoylphorbol Acetate co-treated with Ionomycin] results in increased expression of CUL4A mRNA (PMID 25613284)
- [Tetradecanoylphorbol Acetate co-treated with Ionomycin] results in decreased expression of CUL4B mRNA (PMID 25613284)
- [Tetradecanoylphorbol Acetate co-treated with Ionomycin] results in increased expression of CUTC mRNA (PMID 25613284)
- [Tetradecanoylphorbol Acetate co-treated with Ionomycin] results in increased expression of CWC22 mRNA (PMID 25613284)
- [Tetradecanoylphorbol Acetate co-treated with Ionomycin] results in decreased expression of CWC25 mRNA (PMID 25613284)
- [Tetradecanoylphorbol Acetate co-treated with Ionomycin] affects the expression of CWC27 mRNA (PMID 25613284)
- [Tetradecanoylphorbol Acetate co-treated with Ionomycin] results in decreased expression of CXCL10 mRNA (PMID 25613284)
- [Tetradecanoylphorbol Acetate co-treated with Ionomycin] results in decreased expression of CXCL9 mRNA (PMID 25613284)
- [Tetradecanoylphorbol Acetate co-treated with Ionomycin] results in decreased expression of CXCR4 mRNA (PMID 25613284)
- [Tetradecanoylphorbol Acetate co-treated with Ionomycin] results in increased expression of CXCR5 mRNA (PMID 25613284)
- [Tetradecanoylphorbol Acetate co-treated with Ionomycin] results in decreased expression of CYBB mRNA (PMID 25613284)
- [Tetradecanoylphorbol Acetate co-treated with Ionomycin] results in decreased expression of CYFIP1 mRNA (PMID 25613284)
- [Tetradecanoylphorbol Acetate co-treated with Ionomycin] results in decreased expression of CYLD mRNA (PMID 25613284)
- [Tetradecanoylphorbol Acetate co-treated with Ionomycin] results in decreased expression of CYP27A1 mRNA (PMID 25613284)
- [Tetradecanoylphorbol Acetate co-treated with Ionomycin] results in decreased expression of CYP2A10 mRNA (PMID 25613284)
- [Tetradecanoylphorbol Acetate co-treated with Ionomycin] results in decreased expression of CYP2J2 mRNA (PMID 25613284)
- [Tetradecanoylphorbol Acetate co-treated with Ionomycin] results in decreased expression of CYRIB mRNA (PMID 25613284)
- [Tetradecanoylphorbol Acetate co-treated with Ionomycin] results in decreased expression of CYTH1 mRNA (PMID 25613284)
- [Tetradecanoylphorbol Acetate co-treated with Ionomycin] results in decreased expression of CYTH2 mRNA (PMID 25613284)
- [Tetradecanoylphorbol Acetate co-treated with Ionomycin] results in decreased expression of CYTIP mRNA (PMID 25613284)
- [Tetradecanoylphorbol Acetate co-treated with Ionomycin] results in increased expression of DAAM1 mRNA (PMID 25613284)
- [Tetradecanoylphorbol Acetate co-treated with Ionomycin] results in decreased expression of DAB2 mRNA (PMID 25613284)
- [Tetradecanoylphorbol Acetate co-treated with Ionomycin] results in decreased expression of DACH1 mRNA (PMID 25613284)
- [Tetradecanoylphorbol Acetate co-treated with Ionomycin] results in decreased expression of DACT2 mRNA (PMID 25613284)
- [Tetradecanoylphorbol Acetate co-treated with Ionomycin] results in decreased expression of DAGLB mRNA (PMID 25613284)
- [Tetradecanoylphorbol Acetate co-treated with Ionomycin] results in increased expression of DALRD3 mRNA (PMID 25613284)
- [Tetradecanoylphorbol Acetate co-treated with Ionomycin] results in decreased expression of DAPK1 mRNA (PMID 25613284)
- [Tetradecanoylphorbol Acetate co-treated with Ionomycin] results in decreased expression of DAPP1 mRNA (PMID 25613284)
- [Tetradecanoylphorbol Acetate co-treated with Ionomycin] results in increased expression of DARS1 mRNA (PMID 25613284)
- [Tetradecanoylphorbol Acetate co-treated with Ionomycin] results in decreased expression of DAZAP2 mRNA (PMID 25613284)
- [Tetradecanoylphorbol Acetate co-treated with Ionomycin] results in increased expression of DBF4 mRNA (PMID 25613284)
- [Tetradecanoylphorbol Acetate co-treated with Ionomycin] affects the expression of DBI mRNA (PMID 25613284)
- [Tetradecanoylphorbol Acetate co-treated with Ionomycin] results in increased expression of DBR1 mRNA (PMID 25613284)
- [Tetradecanoylphorbol Acetate co-treated with Ionomycin] results in decreased expression of DBT mRNA (PMID 25613284)
- [Tetradecanoylphorbol Acetate co-treated with Ionomycin] results in decreased expression of DCAF11 mRNA (PMID 25613284)
- [Tetradecanoylphorbol Acetate co-treated with Ionomycin] results in increased expression of DCAF13 mRNA (PMID 25613284)
- [Tetradecanoylphorbol Acetate co-treated with Ionomycin] affects the expression of DCAF17 mRNA (PMID 25613284)
- [Tetradecanoylphorbol Acetate co-treated with Ionomycin] results in decreased expression of DCAF5 mRNA (PMID 25613284)
- [Tetradecanoylphorbol Acetate co-treated with Ionomycin] results in decreased expression of DCAF8 mRNA (PMID 25613284)
- [Tetradecanoylphorbol Acetate co-treated with Ionomycin] results in decreased expression of DCDC2B mRNA (PMID 25613284)
- [Tetradecanoylphorbol Acetate co-treated with Ionomycin] results in increased expression of DCK mRNA (PMID 25613284)
- [Tetradecanoylphorbol Acetate co-treated with Ionomycin] results in increased expression of DCLK3 mRNA (PMID 25613284)
- [Tetradecanoylphorbol Acetate co-treated with Ionomycin] results in increased expression of DCP1A mRNA (PMID 25613284)
- [Tetradecanoylphorbol Acetate co-treated with Ionomycin] results in decreased expression of DCP1B mRNA (PMID 25613284)
- [Tetradecanoylphorbol Acetate co-treated with Ionomycin] results in increased expression of DCSTAMP mRNA (PMID 25613284)
